Appl1 (adaptor protein, phosphotyrosine interacting with PH domain and leucine zipper 1)
Rattus norvegicus, PhosphoSitePlus regulatory sites

Protein type: Adaptor/scaffold; Nuclear receptor co-regulator
UniProt: ENSRNOP00000018413

Modified sites with a known effect (1):
- S705 phosphorylation: EEGKKREsEA_____ | function: activity, induced; molecular association, regulation | protein binding: PSD-95 (induced) | note: synaptic activity | PMID 27300007
